Organism: Homo sapiens
Source: CORUM
Cell line: K562 cells
Purification: coimmunoprecipitation
Reference: PMID 27550070

Subunits (3):
- RILP (Rab interacting lysosomal protein): Rab-interacting lysosomal protein
- RAB24 (RAB24, member RAS oncogene family): Ras-related protein Rab-24
- RAB27A (RAB27A, member RAS oncogene family): Ras-related protein Rab-27A

Complex: RAB24-RAB27A-RILP complex
Rab24 interacts with the Rab7/Rab interacting lysosomal protein complex to regulate endosomal degradation.(PMID:27550070)
Synonyms: RAB24-RAB27-RILP complex
Functions: endosome to lysosome transport
